One subsystem of Swainston2016 - Reconstruction of human metabolic network (Recon 2.2) (BioModels MODEL1603150001), a genome-scale metabolic model of Homo sapiens: 252 reactions and 73 genes (part 2 of 2).

- prostaglandin H2(1-) → thromboxane A2(1-) in the endoplasmic reticulum. Thromboxane-A synthase (EC 5.3.99.5), encoded by TBXAS1 [HGNC:11609]. PMID 10903770, 2491846, 7811713.
- water [endoplasmic reticulum] + thromboxane A2(1-) [endoplasmic reticulum] ⇌ dihydrogen [cytoplasm] + 11-dehydro-thromboxane B2 [cytoplasm]. RE3477, no gene assigned. PMID 3461463, 3755252.
- dioxygen + proton + NADPH(4-) + 10,11-dihydro-12-epi-leukotriene B4 → water + NADP(3-) + 20-OH-10,11-dihydro-leukotriene B4 in the endoplasmic reticulum. RE3434 (EC 1.14.13.30), encoded by CYP4F2 [HGNC:2645] or CYP4F3 [HGNC:2646] or CYP4F22 [HGNC:26820]. PMID 8244977, 9862787.
- dioxygen + proton + NADPH(4-) + 20-OH-10,11-dihydro-leukotriene B4 → water + NADP(3-) + 10,11-dihydro-20-dihydroxy-LTB4 in the endoplasmic reticulum. RE3436 (EC 1.14.13.30), encoded by CYP4F2 [HGNC:2645] or CYP4F3 [HGNC:2646] or CYP4F22 [HGNC:26820]. PMID 8244977, 9862787.
- dioxygen + proton + NADPH(4-) + 10,11-dihydro-20-dihydroxy-LTB4 → water + NADP(3-) + 10,11-dihydro-20-trihydroxy-leukotriene B4 in the endoplasmic reticulum. RE3435 (EC 1.14.13.30), encoded by CYP4F2 [HGNC:2645] or CYP4F3 [HGNC:2646] or CYP4F22 [HGNC:26820]. PMID 8244977, 9862787.
- dioxygen + proton + 2 NADPH(4-) + Leukotriene B5 → water + 2 NADP(3-) + 20-hydroxy-leukotriene B4(1-) in the endoplasmic reticulum. RE3506 (EC 1.14.13.30), encoded by (CYP2B6 [HGNC:2615] and POR [HGNC:9208]) or (CYP4F3 [HGNC:2646] and POR [HGNC:9208]) or (CYP4F22 [HGNC:26820] and POR [HGNC:9208]). PMID 8847485.
- prostaglandin J2 ⇌ delta12-Prostaglandin J2 in the mitochondrion. RE3421, no gene assigned. PMID 11786541, 8521498.
- glutathionate(1-) + delta12-Prostaglandin J2 ⇌ S-(9-deoxy-delta9,12-PGD2)-glutathione in the mitochondrion. RE3534 (EC 2.5.1.18), encoded by GSTK1 [HGNC:16906] or GSTZ1 [HGNC:4643] or MGST1 [HGNC:7061]. PMID 9755286.
- dioxygen + all-cis-5,8,11,14,17-icosapentaenoate → 5-hydroperoxy-EPA in the cytoplasm. RE3485 (EC 1.13.11.34), no gene assigned. PMID 10617998.
- 5-hydroperoxy-EPA ⇌ water + leukotriene A5 in the cytoplasm. RE3486, no gene assigned. PMID 8847485.
- water + leukotriene A5 + proton ⇌ Leukotriene B5 in the cytoplasm. RE3491 (EC 3.3.2.6), no gene assigned. PMID 6096400, 6330066.
- glutathionate(1-) + leukotriene A5 ⇌ leukotriene C5 in the cytoplasm. RE3495 (EC 4.4.1.20), no gene assigned. PMID 6096400, 6330066.
- water + leukotriene C5 ⇌ L-glutamate(1-) + leukotriene D5 in the cytoplasm. RE3494 (EC 2.3.2.2), no gene assigned. PMID 6096400, 6330066.
- dioxygen + all-cis-5,8,11,14,17-icosapentaenoate → 5-hydroperoxy-EPA in the nucleus. RE3485 (EC 1.13.11.34), encoded by ALOX5 [HGNC:435]. PMID 10617998.
- dioxygen + all-cis-5,8,11,14,17-icosapentaenoate → 15(R)-hydroperoxy-EPE in the cytoplasm. RE3488 (EC 1.14.99.1), no gene assigned. PMID 11034610.
- dioxygen + all-cis-5,8,11,14,17-icosapentaenoate → 15(R)-hydroperoxy-EPE in the nucleus. RE3488 (EC 1.14.99.1), encoded by PTGS1 [HGNC:9604] or PTGS2 [HGNC:9605]. PMID 11034610.
- dioxygen + all-cis-5,8,11,14,17-icosapentaenoate → 15(R)-hydroperoxy-EPE in the endoplasmic reticulum. RE3488 (EC 1.14.99.1), encoded by PTGS1 [HGNC:9604] or PTGS2 [HGNC:9605]. PMID 11034610.
- dioxygen + all-cis-5,8,11,14,17-icosapentaenoate → 15(R)-hydroperoxy-EPE in the peroxisome. RE3488 (EC 1.14.99.1), encoded by PTGS2 [HGNC:9605]. PMID 11034610.
- PGH3 + proton ⇌ prostaglandin E3 in the cytoplasm. RE3496 (EC 5.3.99.3), no gene assigned. PMID 12234478.
- PGH3 + proton ⇌ prostaglandin E3 in the nucleus. RE3496 (EC 5.3.99.3), encoded by PTGES3 [HGNC:16049]. PMID 12234478.
- dioxygen + 15(R)-HEPE → water + 5(S),6(S)-epoxy-15(R)-HEPE in the nucleus. RE3498 (EC 1.13.11.34), encoded by ALOX5 [HGNC:435]. PMID 11034610.
- dioxygen + 15(R)-HEPE → water + 5(S),6(S)-epoxy-15(R)-HEPE in the endoplasmic reticulum. RE3498 (EC 1.13.11.34), no gene assigned. PMID 11034610.
- water + 5(S),6(S)-epoxy-15(R)-HEPE ⇌ 15-epi-lipoxin B5 in the endoplasmic reticulum. RE3500 (EC 3.3.2.9), encoded by EPHX1 [HGNC:3401]. PMID 11034610.
- water + 5(S),6(S)-epoxy-15(R)-HEPE ⇌ 15-epi-lipoxin B5 in the cytoplasm. RE3500 (EC 3.3.2.9), encoded by EPHX2 [HGNC:3402]. PMID 11034610.
- water + 5(S),6(S)-epoxy-15(R)-HEPE ⇌ 15-epi-lipoxin B5 in the peroxisome. RE3500 (EC 3.3.2.9), encoded by EPHX2 [HGNC:3402]. PMID 11034610.
- dioxygen + 18R-HEPE → water + 5,6-epoxy,18R-HEPE in the cytoplasm. RE3503 (EC 1.13.11.34), no gene assigned. PMID 11034610.
- water + 5,6-epoxy,18R-HEPE ⇌ 5,12,18R-TriHEPE in the cytoplasm. RE3499, no gene assigned. PMID 11034610.
- dioxygen + 18R-HEPE → water + 5,6-epoxy,18R-HEPE in the nucleus. RE3503 (EC 1.13.11.34), encoded by ALOX5 [HGNC:435]. PMID 11034610.
- glutathionate(1-) + 9-deoxy-delta12-PGD2 ⇌ S-(9-deoxy-delta12-PGD2)-glutathione in the cytoplasm. RE3532 (EC 2.5.1.18), no gene assigned. PMID 9755286.
- glutathionate(1-) + 9-deoxy-delta12-PGD2 ⇌ S-(9-deoxy-delta12-PGD2)-glutathione in the mitochondrion. RE3532 (EC 2.5.1.18), encoded by GSTK1 [HGNC:16906] or GSTZ1 [HGNC:4643] or MGST1 [HGNC:7061]. PMID 9755286.
- glutathionate(1-) + prostaglandin J2 ⇌ S-(PGJ2)-glutathione in the cytoplasm. RE3533 (EC 2.5.1.18), no gene assigned. PMID 9755286.
- glutathionate(1-) + prostaglandin J2 ⇌ S-(PGJ2)-glutathione in the mitochondrion. RE3533 (EC 2.5.1.18), encoded by GSTK1 [HGNC:16906] or GSTZ1 [HGNC:4643] or MGST1 [HGNC:7061]. PMID 9755286.
- glutathionate(1-) + delta12-Prostaglandin J2 ⇌ S-(9-deoxy-delta9,12-PGD2)-glutathione in the cytoplasm. RE3534 (EC 2.5.1.18), no gene assigned. PMID 9755286.
- glutathionate(1-) + prostaglandin A2 ⇌ S-(PGA2)-glutathione + proton in the cytoplasm. RE3554 (EC 2.5.1.18), no gene assigned. PMID 9755286.
- glutathionate(1-) + prostaglandin A2 ⇌ S-(PGA2)-glutathione + proton in the endoplasmic reticulum. RE3554 (EC 2.5.1.18), encoded by MGST1 [HGNC:7061] or MGST2 [HGNC:7063] or MGST3 [HGNC:7064]. PMID 9755286.
- glutathionate(1-) + prostaglandin A1(1-) ⇌ S-(PGA1)-glutathione in the mitochondrion. RE3557 (EC 2.5.1.18), encoded by GSTK1 [HGNC:16906] or GSTZ1 [HGNC:4643] or MGST1 [HGNC:7061]. PMID 9755286.
- glutathionate(1-) + prostaglandin A1(1-) ⇌ S-(PGA1)-glutathione in the endoplasmic reticulum. RE3557 (EC 2.5.1.18), encoded by MGST1 [HGNC:7061] or MGST2 [HGNC:7063] or MGST3 [HGNC:7064]. PMID 9755286.
- prostaglandin A2 ⇌ prostaglandin C2 + proton in the cytoplasm. RE3566, no gene assigned. PMID 234423.
- 2 dioxygen + all-cis-icosa-8,11,14-trienoate → prostaglandin G1 in the cytoplasm. RE3571 (EC 1.14.99.1), no gene assigned. PMID 9115911, 9732298.
- 2 dioxygen + all-cis-icosa-8,11,14-trienoate → prostaglandin G1 in the endoplasmic reticulum. RE3571 (EC 1.14.99.1), encoded by PTGS1 [HGNC:9604] or PTGS2 [HGNC:9605]. PMID 9115911, 9732298.
- water + 13E-tetranor-16-oxo-16-CoA-LTE4 ⇌ proton + coenzyme A(4-) + 13E-tetranor-16-carboxy-LTE4 in the peroxisome. RE3586 (EC 3.1.2.2), encoded by ACOT8 [HGNC:15919] or ACOT4 [HGNC:19748] or BAAT [HGNC:932]. PMID 11673457. IT - fixed proton
- coenzyme A(4-) + ATP(4-) + 6,7-dihydro-5-oxo-12-epi-leukotriene B ⇌ AMP(2-) + diphosphate(3-) + 5-oxo-12(R)-hydroxy-eicosa-8E,10E,14Z-trienoyl-CoA in the peroxisome. RE3335 (EC 6.2.1.3), encoded by SLC27A2 [HGNC:10996] or ACSL6 [HGNC:16496] or ACSL5 [HGNC:16526] or ACSL1 [HGNC:3569] or ACSL3 [HGNC:3570] or ACSL4 [HGNC:3571]. PMID 9784915. IT - fixed proton
- dioxygen + 5-oxo-12(R)-hydroxy-eicosa-8E,10E,14Z-trienoyl-CoA → hydrogen peroxide + 5-oxo-12(R)-hydroxy-eicosa-2E,8E,10E,14Z-tetraenoyl-CoA in the peroxisome. RE3334 (EC 1.3.3.6), encoded by ACOX1 [HGNC:119] or ACOX2 [HGNC:120] or ACOX3 [HGNC:121]. PMID 7649996.
- water + 5-oxo-12(R)-hydroxy-eicosa-2E,8E,10E,14Z-tetraenoyl-CoA ⇌ 3(S),12(R)-dihydroxy-5-oxo-eicosa-8E,10E,14Z-trienoyl-CoA in the peroxisome. RE3337 (EC 4.2.1.17), encoded by EHHADH [HGNC:3247]. PMID 7649996.
- NAD(1-) + 3(S),12(R)-dihydroxy-5-oxo-eicosa-8E,10E,14Z-trienoyl-CoA ⇌ proton + NADH(2-) + 3,5-dioxo-12(R)-hydroxy-eicosa-8E,10E,14Z-trienoyl-CoA in the peroxisome. RE3338 (EC 1.1.1.35), encoded by EHHADH [HGNC:3247] or HSD17B4 [HGNC:5213]. PMID 7649996.
- coenzyme A(4-) + 3,5-dioxo-12(R)-hydroxy-eicosa-8E,10E,14Z-trienoyl-CoA ⇌ acetyl-CoA(4-) + 3-oxo-10(R)-hydroxy-octadeca-6E,8E,12Z-trienoyl-CoA in the peroxisome. RE3336 (EC 2.3.1.16), encoded by ACAA1 [HGNC:82]. PMID 7649996.
- water + 3-oxo-10(R)-hydroxy-octadeca-6E,8E,12Z-trienoyl-CoA ⇌ proton + coenzyme A(4-) + 3-oxo-10(R)-hydroxy-octadeca-6E,8E,12Z-trienoate in the peroxisome. RE3339 (EC 3.1.2.2), encoded by ACOT8 [HGNC:15919] or ACOT4 [HGNC:19748] or BAAT [HGNC:932]. PMID 11673457. IT - fixed proton
- coenzyme A(4-) + 3,5-dioxo-12(S)-hydroxy-eicosa-8E,10E,14Z-trienoyl-CoA ⇌ acetyl-CoA(4-) + 3-oxo-10(S)-hydroxy-octadeca-6E,8E,12Z-trienoyl-CoA in the peroxisome. RE3342 (EC 2.3.1.16), encoded by ACAA1 [HGNC:82]. PMID 7649996.
- water + 3-oxo-10(S)-hydroxy-octadeca-6E,8E,12Z-trienoyl-CoA ⇌ proton + coenzyme A(4-) + 3-oxo-10(S)-hydroxy-octadeca-6E,8E,12Z-trienoate in the peroxisome. RE3343 (EC 3.1.2.2), encoded by ACOT8 [HGNC:15919] or ACOT4 [HGNC:19748] or BAAT [HGNC:932]. PMID 11673457. IT - fixed proton
- coenzyme A(4-) + ATP(4-) + 6,7-dihydro-5-oxo-12-epi-leukotriene B ⇌ AMP(2-) + diphosphate(3-) + 5-oxo-12(S)-hydroxy-eicosa-8E,10E,14Z-trienoyl-CoA in the peroxisome. RE3345 (EC 6.2.1.3), encoded by SLC27A2 [HGNC:10996] or ACSL6 [HGNC:16496] or ACSL5 [HGNC:16526] or ACSL1 [HGNC:3569] or ACSL3 [HGNC:3570] or ACSL4 [HGNC:3571]. PMID 9784915. IT - fixed proton
- dioxygen + 5-oxo-12(S)-hydroxy-eicosa-8E,10E,14Z-trienoyl-CoA → hydrogen peroxide + 5-oxo-12(S)-hydroxy-eicosa-2E,8E,10E,14Z-tetraenoyl-CoA in the peroxisome. RE3341 (EC 1.3.3.6), encoded by ACOX1 [HGNC:119] or ACOX2 [HGNC:120] or ACOX3 [HGNC:121]. PMID 7649996.
- water + 5-oxo-12(S)-hydroxy-eicosa-2E,8E,10E,14Z-tetraenoyl-CoA ⇌ 3(S),12(S)-dihydroxy-5-oxo-eicosa-8E,10E,14Z-trienoyl-CoA in the peroxisome. RE3344 (EC 4.2.1.17), encoded by EHHADH [HGNC:3247]. PMID 7649996.
- NAD(1-) + 3(S),12(S)-dihydroxy-5-oxo-eicosa-8E,10E,14Z-trienoyl-CoA ⇌ proton + NADH(2-) + 3,5-dioxo-12(S)-hydroxy-eicosa-8E,10E,14Z-trienoyl-CoA in the peroxisome. RE3340 (EC 1.1.1.35), encoded by EHHADH [HGNC:3247] or HSD17B4 [HGNC:5213]. PMID 7649996.
- NAD(1-) + leukotriene B4(1-) ⇌ proton + NADH(2-) + 12-dehydro-leukotriene B4 in the peroxisome. RE3010 (EC 1.1.1.184), encoded by DHRS4 [HGNC:16985]. PMID 11368003, 9799565, 9862787.
- glutathionate(1-) + 12-dehydro-leukotriene B4 ⇌ 12-oxo-c-LTB3 in the peroxisome. RE1818 (EC 2.5.1.18), encoded by GSTK1 [HGNC:16906]. PMID 8244977.
- proton + NADPH(4-) + 12-oxo-c-LTB3 ⇌ NADP(3-) + 10,11-dihydro-12R-hydroxy-leukotriene C4 in the peroxisome. RE1819 (EC 1.1.1.184), encoded by DHRS4 [HGNC:16985]. PMID 8244977.
- NADP(3-) + 6E-12-epi-leukotriene B4 ⇌ proton + NADPH(4-) + 5-oxo-6E-12-epi-leukotriene B4 in the peroxisome. RE3307 (EC 1.1.1.184), encoded by DHRS4 [HGNC:16985]. PMID 9694844.
- proton + NADPH(4-) + 5-oxo-6E-12-epi-leukotriene B4 ⇌ NADP(3-) + 6,7-dihydro-5-oxo-12-epi-leukotriene B in the peroxisome. RE3308 (EC 1.14.14.1), no gene assigned. PMID 9694844.
- proton + NADPH(4-) + 10,11-dihydro-12-oxo-LTB4 ⇌ NADP(3-) + 10,11-dihydro-12-epi-leukotriene B4 in the peroxisome. RE3432 (EC 1.1.1.184), encoded by DHRS4 [HGNC:16985]. PMID 8244977, 9862787.
- coenzyme A(4-) + ATP(4-) + 10,11-dihydro-12-epi-leukotriene B4 ⇌ AMP(2-) + diphosphate(3-) + 10,11-dihydro-LTB4-CoA in the peroxisome. RE3446 (EC 6.2.1.3), encoded by SLC27A2 [HGNC:10996] or ACSL6 [HGNC:16496] or ACSL5 [HGNC:16526] or ACSL1 [HGNC:3569] or ACSL3 [HGNC:3570] or ACSL4 [HGNC:3571]. PMID 9784915. IT - fixed proton
- dioxygen + 10,11-dihydro-LTB4-CoA → hydrogen peroxide + 5(S),12(R)-dihydroxy-eicosa-2,8-trans-6,14-cis-tetraenoyl-CoA in the peroxisome. RE3445 (EC 1.3.3.6), encoded by ACOX1 [HGNC:119] or ACOX2 [HGNC:120] or ACOX3 [HGNC:121]. PMID 11368003, 9862787.
- water + 5(S),12(R)-dihydroxy-eicosa-2,8-trans-6,14-cis-tetraenoyl-CoA ⇌ 3(S),5(S),12(R)-trihydroxy-eicosa-8-trans-6,14-cis-trienoyl-CoA in the peroxisome. RE3447 (EC 4.2.1.17), encoded by EHHADH [HGNC:3247]. PMID 11368003, 9862787.
- NAD(1-) + 3(S),5(S),12(R)-trihydroxy-eicosa-8-trans-6,14-cis-trienoyl-CoA ⇌ proton + NADH(2-) + 3-oxo-5(S),12(R)-dihydroxy-eicosa-8-trans-6,14-cis-trienoyl-CoA in the peroxisome. RE3448 (EC 1.1.1.35), encoded by EHHADH [HGNC:3247] or HSD17B4 [HGNC:5213]. PMID 11368003, 9862787.
- coenzyme A(4-) + 3-oxo-5(S),12(R)-dihydroxy-eicosa-8-trans-6,14-cis-trienoyl-CoA ⇌ acetyl-CoA(4-) + 3(S),10(R)-OH-octadeca-6-trans-4,12-cis-trienoyl-CoA in the peroxisome. RE3443 (EC 2.3.1.16), encoded by ACAA1 [HGNC:82]. PMID 11368003, 9862787.
- water + 3(S),10(R)-OH-octadeca-6-trans-4,12-cis-trienoyl-CoA ⇌ proton + coenzyme A(4-) + 3(S),10(R)-OH-octadeca-6-trans-4,12-cis-trienoate in the peroxisome. RE3444 (EC 3.1.2.2), encoded by ACOT8 [HGNC:15919] or ACOT4 [HGNC:19748] or BAAT [HGNC:932]. PMID 11673457. IT - fixed proton
- coenzyme A(4-) + 18,20-dioxo-20-CoA-leukotriene B4 ⇌ acetyl-CoA(4-) + 18-CoA-18-oxo-dinorleukotriene B4 in the peroxisome. RE3559 (EC 2.3.1.16), encoded by ACAA1 [HGNC:82]. PMID 12054595.
- water + 18-CoA-18-oxo-dinorleukotriene B4 ⇌ proton + coenzyme A(4-) + omega-carboxy-trinor-leukotriene B4 in the peroxisome. RE3560 (EC 3.1.2.2), encoded by ACOT8 [HGNC:15919] or ACOT4 [HGNC:19748] or BAAT [HGNC:932]. PMID 11673457. IT - fixed proton
- coenzyme A(4-) + ATP(4-) + 20-hydroxy-20-oxoleukotriene B4(2-) ⇌ AMP(2-) + diphosphate(3-) + 20-CoA-20-oxo-leukotriene B4 in the peroxisome. RE3562 (EC 6.2.1.3), encoded by SLC27A2 [HGNC:10996] or ACSL6 [HGNC:16496] or ACSL5 [HGNC:16526] or ACSL1 [HGNC:3569] or ACSL3 [HGNC:3570] or ACSL4 [HGNC:3571]. PMID 9784915. IT - fixed proton
- dioxygen + 20-CoA-20-oxo-leukotriene B4 → hydrogen peroxide + 18E-20-oxo-20-CoA-LTB4 in the peroxisome. RE3561 (EC 1.3.3.6), encoded by ACOX1 [HGNC:119] or ACOX2 [HGNC:120] or ACOX3 [HGNC:121]. PMID 12054595.
- water + 18E-20-oxo-20-CoA-LTB4 ⇌ 20-CoA-20-oxo-18R-hydroxyleucotriene B4 in the peroxisome. RE3563 (EC 4.2.1.17), encoded by EHHADH [HGNC:3247]. PMID 12054595.
- NAD(1-) + 20-CoA-20-oxo-18R-hydroxyleucotriene B4 ⇌ proton + NADH(2-) + 18,20-dioxo-20-CoA-leukotriene B4 in the peroxisome. RE3564 (EC 1.1.1.35), encoded by EHHADH [HGNC:3247] or HSD17B4 [HGNC:5213]. PMID 12054595.
- proton + NADH(2-) + 12-dehydro-leukotriene B4 ⇌ NAD(1-) + 10,11-dihydro-12-oxo-LTB4 in the peroxisome. RE3430, no gene assigned. PMID 8244977, 9862787.
- NAD(1-) + 20-hydroxy-leukotriene E4(1-) ⇌ proton + NADH(2-) + 20-oxo-leukotriene E4 in the peroxisome. RE3551 (EC 1.1.1.1), no gene assigned. PMID 12054595.
- NAD(1-) + water + 20-oxo-leukotriene E4 ⇌ 2 proton + NADH(2-) + 20-COOH-leukotriene E4 in the peroxisome. RE3552 (EC 1.2.1.3), no gene assigned. PMID 12054595.
- coenzyme A(4-) + ATP(4-) + 20-COOH-leukotriene E4 ⇌ AMP(2-) + diphosphate(3-) + CoA-20-COOH-LTE4 in the peroxisome. RE3577 (EC 6.2.1.3), encoded by SLC27A2 [HGNC:10996] or ACSL6 [HGNC:16496] or ACSL5 [HGNC:16526] or ACSL1 [HGNC:3569] or ACSL3 [HGNC:3570] or ACSL4 [HGNC:3571]. PMID 9784915. IT - fixed proton
- dioxygen + CoA-20-COOH-LTE4 → hydrogen peroxide + 18E-20-oxo-20-CoA-LTE4 in the peroxisome. RE3576 (EC 1.3.3.6), encoded by ACOX1 [HGNC:119] or ACOX2 [HGNC:120] or ACOX3 [HGNC:121]. PMID 12054595.
- water + 18E-20-oxo-20-CoA-LTE4 ⇌ 18(R)-hydroxy-20-oxo-20-CoA-LTE4 in the peroxisome. RE3578 (EC 4.2.1.17), encoded by EHHADH [HGNC:3247]. PMID 12054595.
- proton + NADH(2-) + CoA-20-COOH-18-oxo-LTE4 ⇌ NAD(1-) + 18(R)-hydroxy-20-oxo-20-CoA-LTE4 in the peroxisome. RE3572 (EC 1.1.1.35), encoded by EHHADH [HGNC:3247] or HSD17B4 [HGNC:5213]. PMID 12054595.
- proton + NADH(2-) + 16,18-oxo-18-CoA-dinor-LTE4 ⇌ NAD(1-) + 16(S)-hydroxy-18-oxo-18-CoA-LTE4 in the peroxisome. RE3573 (EC 1.1.1.35), encoded by EHHADH [HGNC:3247] or HSD17B4 [HGNC:5213]. PMID 12054595.
- water + 16E-18-oxo-18-CoA-dinor-LTE4 ⇌ 16(S)-hydroxy-18-oxo-18-CoA-LTE4 in the peroxisome. RE3583 (EC 4.2.1.17), encoded by EHHADH [HGNC:3247]. PMID 12054595.
- water + CoA-omega-COOH-dinor-LTE4 ⇌ proton + coenzyme A(4-) + 18-carboxy-dinor-LTE4 in the peroxisome. RE3574 (EC 3.1.2.2), encoded by ACOT8 [HGNC:15919] or ACOT4 [HGNC:19748] or BAAT [HGNC:932]. PMID 11673457. IT - fixed proton
- coenzyme A(4-) + CoA-20-COOH-18-oxo-LTE4 ⇌ acetyl-CoA(4-) + CoA-omega-COOH-dinor-LTE4 in the peroxisome. RE3575 (EC 2.3.1.16), encoded by ACAA1 [HGNC:82]. PMID 12054595.
- dioxygen + CoA-omega-COOH-dinor-LTE4 → hydrogen peroxide + CoA-18-COOH-16E-dinor-LTE5 in the peroxisome. RE3580 (EC 1.3.3.6), encoded by ACOX1 [HGNC:119] or ACOX2 [HGNC:120] or ACOX3 [HGNC:121]. PMID 12054595.
- proton + NADPH(4-) + CoA-18-COOH-16E-dinor-LTE5 ⇌ NADP(3-) + CoA-18-COOH-15E-dinor-LTE4 in the peroxisome. RE3581 (EC 1.3.1.34), encoded by DECR2 [HGNC:2754]. PMID 12054595.
- CoA-18-COOH-15E-dinor-LTE4 ⇌ 16E-18-oxo-18-CoA-dinor-LTE4 in the peroxisome. RE3582 (EC 5.3.3.8), encoded by ECI2 [HGNC:14601] or EHHADH [HGNC:3247]. PMID 12054595.
- NADP(3-) + 5-HEPE ⇌ proton + NADPH(4-) + 5-oxo-EPE in the peroxisome. RE3502 (EC 1.1.1.184), encoded by DHRS4 [HGNC:16985]. PMID 8847485.
- proton + dioxygen + NADPH(4-) + leukotriene E4(1-) → water + NADP(3-) + 20-hydroxy-leukotriene E4(1-) in the peroxisome. RE3550 (EC 1.14.13.34), no gene assigned. PMID 12054595.
- proton + NADPH(4-) + 12-oxo-20-carboxy-leukotriene B4 ⇌ NADP(3-) + 12-oxo-10,11-dihydro-20-COOH-LTB4 in the peroxisome. RE3596 (EC 1.1.1.184), encoded by DHRS4 [HGNC:16985]. PMID 8244977, 9862787.
- proton + NADPH(4-) + 20-hydroxy-20-oxoleukotriene B4(2-) ⇌ NADP(3-) + 20-COOH-10,11-dihydro-LTB4 in the peroxisome. RE3597 (EC 1.1.1.184), encoded by DHRS4 [HGNC:16985]. PMID 8847485, 9862787.
- prostaglandin H1 ⇌ prostaglandin E1(1-) in the nucleus. RE3587 (EC 5.3.99.3), encoded by PTGES3 [HGNC:16049]. PMID 9115911, 9732298.
- glutathionate(1-) + 12-dehydro-leukotriene B4 ⇌ 12-oxo-c-LTB3 in the mitochondrion. RE1818 (EC 2.5.1.18), encoded by GSTK1 [HGNC:16906] or GSTZ1 [HGNC:4643] or MGST1 [HGNC:7061]. PMID 8244977.
- proton + NADPH(4-) + 12-oxo-c-LTB3 ⇌ NADP(3-) + 10,11-dihydro-12R-hydroxy-leukotriene C4 in the mitochondrion. RE1819 (EC 1.1.1.184), encoded by DHRS4 [HGNC:16985]. PMID 8244977.
- NADP(3-) + 6E-12-epi-leukotriene B4 ⇌ proton + NADPH(4-) + 5-oxo-6E-12-epi-leukotriene B4 in the mitochondrion. RE3307 (EC 1.1.1.184), encoded by DHRS4 [HGNC:16985]. PMID 9694844.
- proton + NADPH(4-) + 5-oxo-6E-12-epi-leukotriene B4 ⇌ NADP(3-) + 6,7-dihydro-5-oxo-12-epi-leukotriene B in the mitochondrion. RE3308 (EC 1.14.14.1), no gene assigned. PMID 9694844.
- coenzyme A(4-) + ATP(4-) + 6,7-dihydro-5-oxo-12-epi-leukotriene B ⇌ AMP(2-) + diphosphate(3-) + 5-oxo-12(R)-hydroxy-eicosa-8E,10E,14Z-trienoyl-CoA in the mitochondrion. RE3335 (EC 6.2.1.3), encoded by ACSL6 [HGNC:16496] or ACSL5 [HGNC:16526] or ACSL1 [HGNC:3569] or ACSL3 [HGNC:3570] or ACSL4 [HGNC:3571]. PMID 9784915. IT - fixed proton
- dioxygen + 5-oxo-12(R)-hydroxy-eicosa-8E,10E,14Z-trienoyl-CoA → hydrogen peroxide + 5-oxo-12(R)-hydroxy-eicosa-2E,8E,10E,14Z-tetraenoyl-CoA in the mitochondrion. RE3334 (EC 1.3.3.6), no gene assigned. PMID 7649996.
- water + 5-oxo-12(R)-hydroxy-eicosa-2E,8E,10E,14Z-tetraenoyl-CoA ⇌ 3(S),12(R)-dihydroxy-5-oxo-eicosa-8E,10E,14Z-trienoyl-CoA in the mitochondrion. RE3337 (EC 4.2.1.17), encoded by ECHS1 [HGNC:3151] or EHHADH [HGNC:3247] or HADHA [HGNC:4801] or HADHB [HGNC:4803]. PMID 7649996.
- NAD(1-) + 3(S),12(R)-dihydroxy-5-oxo-eicosa-8E,10E,14Z-trienoyl-CoA ⇌ proton + NADH(2-) + 3,5-dioxo-12(R)-hydroxy-eicosa-8E,10E,14Z-trienoyl-CoA in the mitochondrion. RE3338 (EC 1.1.1.35), encoded by EHHADH [HGNC:3247] or HADH [HGNC:4799] or HSD17B10 [HGNC:4800] or HSD17B4 [HGNC:5213]. PMID 7649996.
- coenzyme A(4-) + 3,5-dioxo-12(R)-hydroxy-eicosa-8E,10E,14Z-trienoyl-CoA ⇌ acetyl-CoA(4-) + 3-oxo-10(R)-hydroxy-octadeca-6E,8E,12Z-trienoyl-CoA in the mitochondrion. RE3336 (EC 2.3.1.16), encoded by HADHA [HGNC:4801] or HADHB [HGNC:4803] or ACAA2 [HGNC:83]. PMID 7649996.
- water + 3-oxo-10(R)-hydroxy-octadeca-6E,8E,12Z-trienoyl-CoA ⇌ proton + coenzyme A(4-) + 3-oxo-10(R)-hydroxy-octadeca-6E,8E,12Z-trienoate in the mitochondrion. RE3339 (EC 3.1.2.2), encoded by ACOT2 [HGNC:18431] or ACOT7 [HGNC:24157]. PMID 11673457. IT - fixed proton
- coenzyme A(4-) + 3,5-dioxo-12(S)-hydroxy-eicosa-8E,10E,14Z-trienoyl-CoA ⇌ acetyl-CoA(4-) + 3-oxo-10(S)-hydroxy-octadeca-6E,8E,12Z-trienoyl-CoA in the mitochondrion. RE3342 (EC 2.3.1.16), encoded by HADHA [HGNC:4801] or HADHB [HGNC:4803] or ACAA2 [HGNC:83]. PMID 7649996.
- water + 3-oxo-10(S)-hydroxy-octadeca-6E,8E,12Z-trienoyl-CoA ⇌ proton + coenzyme A(4-) + 3-oxo-10(S)-hydroxy-octadeca-6E,8E,12Z-trienoate in the mitochondrion. RE3343 (EC 3.1.2.2), encoded by ACOT2 [HGNC:18431] or ACOT7 [HGNC:24157]. PMID 11673457. IT - fixed proton
- coenzyme A(4-) + ATP(4-) + 6,7-dihydro-5-oxo-12-epi-leukotriene B ⇌ AMP(2-) + diphosphate(3-) + 5-oxo-12(S)-hydroxy-eicosa-8E,10E,14Z-trienoyl-CoA in the mitochondrion. RE3345 (EC 6.2.1.3), encoded by ACSL6 [HGNC:16496] or ACSL5 [HGNC:16526] or ACSL1 [HGNC:3569] or ACSL3 [HGNC:3570] or ACSL4 [HGNC:3571]. PMID 9784915. IT - fixed proton
- dioxygen + 5-oxo-12(S)-hydroxy-eicosa-8E,10E,14Z-trienoyl-CoA → hydrogen peroxide + 5-oxo-12(S)-hydroxy-eicosa-2E,8E,10E,14Z-tetraenoyl-CoA in the mitochondrion. RE3341 (EC 1.3.3.6), no gene assigned. PMID 7649996.
- water + 5-oxo-12(S)-hydroxy-eicosa-2E,8E,10E,14Z-tetraenoyl-CoA ⇌ 3(S),12(S)-dihydroxy-5-oxo-eicosa-8E,10E,14Z-trienoyl-CoA in the mitochondrion. RE3344 (EC 4.2.1.17), encoded by ECHS1 [HGNC:3151] or EHHADH [HGNC:3247] or HADHA [HGNC:4801] or HADHB [HGNC:4803]. PMID 7649996.
- NAD(1-) + 3(S),12(S)-dihydroxy-5-oxo-eicosa-8E,10E,14Z-trienoyl-CoA ⇌ proton + NADH(2-) + 3,5-dioxo-12(S)-hydroxy-eicosa-8E,10E,14Z-trienoyl-CoA in the mitochondrion. RE3340 (EC 1.1.1.35), encoded by EHHADH [HGNC:3247] or HADH [HGNC:4799] or HSD17B10 [HGNC:4800] or HSD17B4 [HGNC:5213]. PMID 7649996.
- NAD(1-) + leukotriene B4(1-) ⇌ proton + NADH(2-) + 12-dehydro-leukotriene B4 in the mitochondrion. RE3010 (EC 1.1.1.184), encoded by DHRS4 [HGNC:16985]. PMID 11368003, 9799565, 9862787.
- proton + NADH(2-) + 12-dehydro-leukotriene B4 ⇌ NAD(1-) + 10,11-dihydro-12-oxo-LTB4 in the mitochondrion. RE3430, no gene assigned. PMID 8244977, 9862787.
- proton + NADPH(4-) + 10,11-dihydro-12-oxo-LTB4 ⇌ NADP(3-) + 10,11-dihydro-12-epi-leukotriene B4 in the mitochondrion. RE3432 (EC 1.1.1.184), encoded by DHRS4 [HGNC:16985]. PMID 8244977, 9862787.
- coenzyme A(4-) + ATP(4-) + 10,11-dihydro-12-epi-leukotriene B4 ⇌ AMP(2-) + diphosphate(3-) + 10,11-dihydro-LTB4-CoA in the mitochondrion. RE3446 (EC 6.2.1.3), encoded by ACSL6 [HGNC:16496] or ACSL5 [HGNC:16526] or ACSL1 [HGNC:3569] or ACSL3 [HGNC:3570] or ACSL4 [HGNC:3571]. PMID 9784915. IT - fixed proton
- dioxygen + 10,11-dihydro-LTB4-CoA → hydrogen peroxide + 5(S),12(R)-dihydroxy-eicosa-2,8-trans-6,14-cis-tetraenoyl-CoA in the mitochondrion. RE3445 (EC 1.3.3.6), no gene assigned. PMID 11368003, 9862787.
- water + 5(S),12(R)-dihydroxy-eicosa-2,8-trans-6,14-cis-tetraenoyl-CoA ⇌ 3(S),5(S),12(R)-trihydroxy-eicosa-8-trans-6,14-cis-trienoyl-CoA in the mitochondrion. RE3447 (EC 4.2.1.17), encoded by ECHS1 [HGNC:3151] or EHHADH [HGNC:3247] or HADHA [HGNC:4801] or HADHB [HGNC:4803]. PMID 11368003, 9862787.
- NAD(1-) + 3(S),5(S),12(R)-trihydroxy-eicosa-8-trans-6,14-cis-trienoyl-CoA ⇌ proton + NADH(2-) + 3-oxo-5(S),12(R)-dihydroxy-eicosa-8-trans-6,14-cis-trienoyl-CoA in the mitochondrion. RE3448 (EC 1.1.1.35), encoded by EHHADH [HGNC:3247] or HADH [HGNC:4799] or HSD17B10 [HGNC:4800] or HSD17B4 [HGNC:5213]. PMID 11368003, 9862787.
- coenzyme A(4-) + 3-oxo-5(S),12(R)-dihydroxy-eicosa-8-trans-6,14-cis-trienoyl-CoA ⇌ acetyl-CoA(4-) + 3(S),10(R)-OH-octadeca-6-trans-4,12-cis-trienoyl-CoA in the mitochondrion. RE3443 (EC 2.3.1.16), encoded by HADHA [HGNC:4801] or HADHB [HGNC:4803] or ACAA2 [HGNC:83]. PMID 11368003, 9862787.
- water + 3(S),10(R)-OH-octadeca-6-trans-4,12-cis-trienoyl-CoA ⇌ proton + coenzyme A(4-) + 3(S),10(R)-OH-octadeca-6-trans-4,12-cis-trienoate in the mitochondrion. RE3444 (EC 3.1.2.2), encoded by ACOT2 [HGNC:18431] or ACOT7 [HGNC:24157]. PMID 11673457. IT - fixed proton
- coenzyme A(4-) + 18,20-dioxo-20-CoA-leukotriene B4 ⇌ acetyl-CoA(4-) + 18-CoA-18-oxo-dinorleukotriene B4 in the mitochondrion. RE3559 (EC 2.3.1.16), encoded by HADHA [HGNC:4801] or HADHB [HGNC:4803] or ACAA2 [HGNC:83]. PMID 12054595.
- water + 18-CoA-18-oxo-dinorleukotriene B4 ⇌ proton + coenzyme A(4-) + omega-carboxy-trinor-leukotriene B4 in the mitochondrion. RE3560 (EC 3.1.2.2), encoded by ACOT2 [HGNC:18431] or ACOT7 [HGNC:24157]. PMID 11673457. IT - fixed proton
- coenzyme A(4-) + ATP(4-) + 20-hydroxy-20-oxoleukotriene B4(2-) ⇌ AMP(2-) + diphosphate(3-) + 20-CoA-20-oxo-leukotriene B4 in the mitochondrion. RE3562 (EC 6.2.1.3), encoded by ACSL6 [HGNC:16496] or ACSL5 [HGNC:16526] or ACSL1 [HGNC:3569] or ACSL3 [HGNC:3570] or ACSL4 [HGNC:3571]. PMID 9784915. IT - fixed proton
- dioxygen + 20-CoA-20-oxo-leukotriene B4 → hydrogen peroxide + 18E-20-oxo-20-CoA-LTB4 in the mitochondrion. RE3561 (EC 1.3.3.6), no gene assigned. PMID 12054595.
- water + 18E-20-oxo-20-CoA-LTB4 ⇌ 20-CoA-20-oxo-18R-hydroxyleucotriene B4 in the mitochondrion. RE3563 (EC 4.2.1.17), encoded by ECHS1 [HGNC:3151] or EHHADH [HGNC:3247] or HADHA [HGNC:4801] or HADHB [HGNC:4803]. PMID 12054595.
- NAD(1-) + 20-CoA-20-oxo-18R-hydroxyleucotriene B4 ⇌ proton + NADH(2-) + 18,20-dioxo-20-CoA-leukotriene B4 in the mitochondrion. RE3564 (EC 1.1.1.35), encoded by EHHADH [HGNC:3247] or HADH [HGNC:4799] or HSD17B10 [HGNC:4800] or HSD17B4 [HGNC:5213]. PMID 12054595.
- NAD(1-) + 20-hydroxy-leukotriene B4(1-) ⇌ proton + NADH(2-) + 20-oxoleukotriene B4 in the mitochondrion. RE3011 (EC 1.1.1.1), encoded by ADHFE1 [HGNC:16354]. PMID 11368003, 9799565, 9862787.
- water + NAD(1-) + 20-oxoleukotriene B4 ⇌ 2 proton + NADH(2-) + 20-hydroxy-20-oxoleukotriene B4(2-) in the mitochondrion. RE3012 (EC 1.2.1.3), encoded by ALDH2 [HGNC:404] or ALDH1B1 [HGNC:407] or ALDH7A1 [HGNC:877]. PMID 11368003, 9799565, 9862787.
- proton + NADPH(4-) + 20-hydroxy-20-oxoleukotriene B4(2-) ⇌ NADP(3-) + 20-COOH-10,11-dihydro-LTB4 in the mitochondrion. RE3597 (EC 1.1.1.184), encoded by DHRS4 [HGNC:16985]. PMID 8847485, 9862787.
- proton + NADPH(4-) + 12-oxo-20-carboxy-leukotriene B4 ⇌ NADP(3-) + 12-oxo-10,11-dihydro-20-COOH-LTB4 in the mitochondrion. RE3596 (EC 1.1.1.184), encoded by DHRS4 [HGNC:16985]. PMID 8244977, 9862787.

Subsystem: Eicosanoid metabolism